MNXR111539: caffeine:oxygen oxidoreductase (N1-demethylating)

Reaction: formaldehyde + NADP(+) + theobromine + H2O = H(+) + caffeine + O2 + NADPH
Mass and charge balanced.
Compounds:
- formaldehyde (MNXM1364673; chebi:16842), CH2O, charge 0, SMILES [H]C([H])=O
- NADP(+) (MNXM5; chebi:58349), C21H25N7O17P3, charge -3, SMILES NC(=O)C1=CC=C[N+]([C@@H]2O[C@H](COP(=O)([O-])OP(=O)([O-])OC[C@H]3O[C@@H](N4C=NC5=C4N=CN=C5N)[C@H](OP(=O)([O-])[O-])[C@@H]3O)[C@@H](O)[C@H]2O)=C1
- theobromine (MNXM905; chebi:28946), C7H8N4O2, charge 0, SMILES CN1C=NC2=C1C(=O)NC(=O)N2C
- H2O (WATER; mnx:WATER), H2O, charge 0, SMILES [H]O[H]
- H(+) (MNXM1; mnx:PROTON), H, charge 1, SMILES [H+]
- caffeine (MNXM680; chebi:27732), C8H10N4O2, charge 0, SMILES CN1C=NC2=C1C(=O)N(C)C(=O)N2C
- O2 (MNXM735438; chebi:15379), O2, charge 0, SMILES O=O
- NADPH (MNXM738702; chebi:57783), C21H26N7O17P3, charge -4, SMILES NC(=O)C1=CN([C@@H]2O[C@H](COP(=O)([O-])OP(=O)([O-])OC[C@H]3O[C@@H](N4C=NC5=C4N=CN=C5N)[C@H](OP(=O)([O-])[O-])[C@@H]3O)[C@@H](O)[C@H]2O)C=CC1
EC numbers: 1.13.12.-; 1.14.13.178 (methylxanthine N(1)-demethylase)

The same reaction in each source database:
- KEGG R07956 (caffeine:oxygen oxidoreductase (N1-demethylating)): Caffeine + NADPH + H+ + Oxygen <=> Theobromine + NADP+ + Formaldehyde + H2O
- Rhea 36271: caffeine + NADPH + O2 + H(+) = theobromine + formaldehyde + NADP(+) + H2O
- ModelSEED rxn07746 (R07956; caffeine N1-demethylase (NADPH)): NADPH + O2 + H+ + Caffeine = H2O + NADP + Formaldehyde + Theobromine
- VMH CFNOR: Nicotinamide adenine dinucleotide phosphate - reduced + O2 + h + Caffeine => Water + Nicotinamide adenine dinucleotide phosphate + formaldehyde + 3,7-Dimethylxanthine
